Organism: Arabidopsis thaliana
Source: iPTMnet
Note: the organism is that of the substrates

Substrates (phosphorylation sites) (2):
- ERF8 (ethylene response factor 8): S103 (RLIMS-P); S171 (RLIMS-P); S93 (RLIMS-P); T111 (RLIMS-P); PMID 30261844
- MEKK1 (MAPK/ERK kinase kinase 1): S603 (RLIMS-P); PMID 29871986

Enzyme: MPK4
